Curated chemical-gene interactions, Comparative Toxicogenomics Database
Organism: Rattus norvegicus

The compound results in increased expression of mRNA:
- Abcc2 (PMID 23835644)

Compound: ginsenoside Rb2 (MeSH C048026)
